SPINK14 (Homo sapiens): relations recorded in Comparative Toxicogenomics Database
Pathway Commons computed the links between genes from records about chemicals. Many just mean that two genes share a chemical or a treatment in the cited papers.

SPINK14 is affected by CGP 52608 [PMID 28238834]; cadmium dichloride [PMID 26472689]; sodium arsenite [PMID 29301061].
SPINK14 is in a complex with RORA.